Relations of Homo sapiens PRR34-AS1 in Comparative Toxicogenomics Database, through Pathway Commons

PRR34-AS1 is affected by N,N-diethyl-m-toluamide [PMID 28991164]; butanal [PMID 26079696]; cyclosporin A [PMID 27989131]; fipronil [PMID 28991164]; valproic acid [PMID 29154799].